Organism: Stenotrophomonas maltophilia (strain K279a)

Sub-pathway: phosphatidylethanolamine from CDP-diacylglycerol
Step 2 of 2: Phosphatidylserine decarboxylase proenzyme, gene psd (Smlt3432), UniProt B2FP04, EC 4.1.1.65
  a 1,2-diacyl-sn-glycero-3-phospho-L-serine + H(+) = a 1,2-diacyl-sn-glycero-3-phosphoethanolamine + CO2 [RHEA:20828]
  Cofactors: pyruvate
  Location: Cell membrane; Peripheral membrane protein
  Function: Catalyzes the formation of phosphatidylethanolamine (PtdEtn) from phosphatidylserine (PtdSer).
  Evidence for the pathway: by sequence model

Pathway: phosphatidylethanolamine biosynthesis (phospholipid metabolism) in Stenotrophomonas maltophilia (strain K279a).
